Caption: Scheme of the Flavonoid Biosynthetic Pathway of Arabidopsis Leading to the Synthesis of Anthocyanins, Flavonols, and Proanthocyanidins.Enzymes are indicated in uppercase letters, with the corresponding genetic loci given in lowercase italic letters. Mutants for regulatory genes are indicated in brackets. Enzymes encoded by flavonoid EBGs are underlined, and those encoded by flavonoid LBGs are boxed. Abbreviations are as follows: ban, banyuls; CHI, chalcone isomerase; CHS, chalcone synthase; C4H, cinnamate 4-hydroxylase; 4CL, 4-coumarate:CoA ligase; DFR, dihydroflavonol 4-reductase; F3H, flavanone 3-hydroxylase; F3′H, flavonoid 3′-hydroxylase; FLS, flavonol synthase; LAR, leucoanthocyanidin reductase; LDOX, leucoanthocyanidin dioxygenase; PAL, phenylalanine ammonia-lyase; pap1-D, production of anthocyanin pigment1-dominant; tt, transparent testa; ttg1, transparent testa glabrous1.
Paper: The Arabidopsis TT2 Gene Encodes an R2R3 MYB Domain Protein That Acts as a Key Determinant for Proanthocyanidin Accumulation in Developing Seed. Nathalie Nesi, et al. Plant Cell. 2001 Sep;13(9):2099-2114. PMC139454, F1
Pathway figure: Scheme of the Flavonoid Biosynthetic Pathway of Arabidopsis Leading to the Synthesis of Anthocyanins, Flavonols, and Proanthocyanidins.Enzymes are indicated in uppercase letters, with the corresponding genetic loci given in lowercase italic letters
